Pathway figure: Inflammasome priming by LPS is dependent upon ERK signaling and proteasome function
Paper: Inflammasome priming by LPS is dependent upon ERK signaling and proteasome function. Mohammed G. Ghonime, et al. J Immunol. ;192(8):3881-3888. PMC3980013, Figure 9

Caption: Brief priming with LPS induces ERK1 phosphorylation that likely induces changes in either the localization or interaction of ASC with an NLR component of the inflammasome. This step 1 (priming event) can be blocked by UO126 and is controlled by reactive oxygen species and the proteasome. It seems that LPS-induced ERK phosphorylation leads to an ERK-dependent posttranslational modification of one or more of the key proteins involved in inflammasome function. DUBs may work downstream or parallel to the ERK pathway. Step 2 (provided by ATP in our experiments) lowers intracellular potassium levels. Step 2 is dependent upon this rapid signaling process since ATP without priming does not activate caspase-1.
